MNXR173206: Cellobiose 2-epimerase

Reaction: alpha-cellobiose (MNXM726889) = beta-D-glucosyl-(1->4)-beta-D-mannose (MNXM738880)
Mass and charge balanced.
Compounds:
- alpha-cellobiose (MNXM726889; chebi:28676), C12H22O11, charge 0, SMILES OC[C@H]1O[C@@H](O[C@H]2[C@H](O)[C@@H](O)[C@@H](O)O[C@@H]2CO)[C@H](O)[C@@H](O)[C@@H]1O
- beta-D-glucosyl-(1->4)-beta-D-mannose (MNXM738880; chebi:4174), C12H22O11, charge 0, SMILES OC[C@H]1O[C@@H](O[C@H]2[C@H](O)[C@H](O)[C@H](O)O[C@@H]2CO)[C@H](O)[C@@H](O)[C@@H]1O
EC numbers: 5.1.3.11 (cellobiose epimerase)

The same reaction in each source database:
- ModelSEED rxn15205 (Cellobiose 2-epimerase; R01445): alpha-Cellobiose = D-Glucosyl-D-mannose
